Proposed routes for raffinose utilization in S
Model-driven analysis of experimentally determined growth phenotypes for 465 yeast gene deletion mutants under 16 different conditions. Evan S Snitkin, et al. Genome Biol. 2008;9(9):R140-R140. PMC2592718, F8

Proposed routes for raffinose utilization in S. cerevisiae. (a) Based on annotation in KEGG and reactions already present in the yeast models, our initial implementation of the raffinose utilization pathway began with the intracellular cleavage of the α-galactosidic bond in raffinose (blue diamond + yellow triangle + brown square) by the protein product of YBR184W to produce sucrose (yellow triangle + brown square) and galactose (blue diamond). Subsequently, the β-fructosidic bond in sucrose is cleaved by SUC2, resulting in the formation of glucose (yellow triangle) and fructose (brown square). Finally, the glucose and fructose produced from sucrose hydrolysis can enter glycolysis and meet cells' metabolic needs. (b) Based on literature citing the lack of an α-galactosidase in the strain of S. cerevisiae studied here, we implemented a raffinose utilization pathway lacking the α-galactosidase reaction. The two different pathways for raffinose utilization were each implemented separately in the iLL672 model, and assessed based on the relative concordance of the phenotypic predictions made by the different builds, with the experimentally determined gene deletion phenotypes. We found an increased concordance with the iLL672 build lacking YBR184W, suggesting that the pathway depicted in (b) is correct.
